A KEGG organism pathway
Organism: Homo sapiens (human) (Eukaryotes > Animals > Mammals > Primates)

Reaction sequence 1 (genes listed for only part of it)
1) D-Glucose 1-phosphate => UDP-glucose. UTP + D-Glucose 1-phosphate <=> Diphosphate + UDP-glucose (R00289, EC 2.7.7.9). Catalysed by UTP--glucose-1-phosphate uridylyltransferase: UGP2 (7360).
2) UDP-glucose => UDP-glucuronate. UDP-glucose + H2O + 2 NAD+ <=> UDP-glucuronate + 2 NADH + 2 H+ (R00286, EC 1.1.1.22). Catalysed by UDPglucose 6-dehydrogenase: UGDH (7358).
3) UDP-glucuronate <=> beta-D-Glucuronoside. UDP-glucuronate + ROH <=> UDP + beta-D-Glucuronoside (R01383, EC 2.4.1.17). Catalysed by glucuronosyltransferase: UGT2B11 (10720), UGT2A1 (10941), UGT2B28 (54490), UGT1A10 (54575), UGT1A8 (54576), UGT1A7 (54577), UGT1A6 (54578), UGT1A5 (54579), UGT1A9 (54600), UGT1A4 (54657), UGT1A1 (54658), UGT1A3 (54659), UGT2A2 (574537), UGT2B4 (7363), UGT2B7 (7364), UGT2B10 (7365), UGT2B15 (7366), UGT2B17 (7367), UGT2A3 (79799).
4) beta-D-Glucuronoside => D-Glucuronate. H2O + beta-D-Glucuronoside <=> D-Glucuronate + Alcohol (R01478, EC 3.2.1.31). Catalysed by beta-glucuronidase: GUSB (2990); klotho: KL (9365).
5) D-Glucuronate <=> L-Gulonate. L-Gulonate + NADP+ <=> D-Glucuronate + NADPH + H+ (R01481, EC 1.1.1.2). Catalysed by alcohol dehydrogenase (NADP+): AKR1A1 (10327).
6) L-Gulonate <=> L-Gulono-1,4-lactone. L-Gulono-1,4-lactone + H2O <=> L-Gulonate (R02933, EC 3.1.1.17). Catalysed by gluconolactonase: RGN (9104).
7) L-Gulono-1,4-lactone => Ascorbate. Reaction R03184 then R00647 or R10053. No gene is listed for this step.

Further reactions
- myo-Inositol => D-Glucuronate. myo-Inositol + Oxygen <=> D-Glucuronate + H2O (R01184, EC 1.13.99.1). Catalysed by inositol oxygenase: MIOX (55586).
- L-Galactose => L-Galactono-1,4-lactone. L-Galactose + NAD+ <=> L-Galactono-1,4-lactone + NADH + H+ (R07675, EC 1.1.1.122). Catalysed by D-threo-aldose 1-dehydrogenase: HSD17B14 (51171).
- UDP-glucuronate => D-Glucuronate. UDP-glucuronate + H2O <=> UDP + D-Glucuronate (R08615, EC 2.4.1.17). Catalysed by glucuronosyltransferase: UGT2B11, UGT2A1, UGT2B28, UGT1A10, UGT1A8, UGT1A7, UGT1A6, UGT1A5, UGT1A9, UGT1A4, UGT1A1, UGT1A3, UGT2A2, UGT2B4, UGT2B7, UGT2B10, UGT2B15, UGT2B17, UGT2A3.
- D-Glucuronolactone <=> D-Glucarate. D-Glucuronolactone + NAD+ + 2 H2O <=> D-Glucarate + NADH + H+ (R02957, EC 1.2.1.3). Catalysed by aldehyde dehydrogenase (NAD+): ALDH2 (217), ALDH1B1 (219), ALDH3A2 (224); aldehyde dehydrogenase family 9 member A1: ALDH9A1 (223); aldehyde dehydrogenase family 7 member A1: ALDH7A1 (501).
- 2,5-Dioxopentanoate <=> 2-Oxoglutarate. 2,5-Dioxopentanoate + NADP+ + H2O <=> 2-Oxoglutarate + NADPH + H+ (R00264, EC 1.2.1.3). Catalysed by aldehyde dehydrogenase (NAD+): ALDH2, ALDH1B1, ALDH3A2.

Compounds on the reference map, across all species
Pyruvate; 2-Oxoglutarate; UDP-glucose; Ascorbate; GDP-mannose; myo-Inositol; UDP-glucuronate; D-Glucuronate; D-Arabinose; D-Xylulose 5-phosphate; L-Arabinose; D-Galacturonate; 2,5-Dioxopentanoate; L-Arabinonate; D-Tagaturonate; UDP-D-galacturonate; 3-Dehydro-L-gulonate; D-Arabinono-1,4-lactone; 5-Dehydro-4-deoxy-D-glucarate; 2-Dehydro-3-deoxy-L-arabinonate; L-Gulonate; D-Glucarate; D-Arabinonate; D-Galactarate; L-Gulono-1,4-lactone; Monodehydroascorbate; L-Ribulose 5-phosphate; L-Arabinono-1,4-lactone; L-Galactono-1,4-lactone; 2-Hydroxy-3-oxopropanoate; Threonate; L-Galactose; GDP-L-galactose; D-Glucuronolactone; beta-D-Glucuronoside; 3-Dehydro-L-threonate; L-xylo-Hexulonolactone; L-Xylulose 5-phosphate; 2-Dehydro-3-deoxy-D-xylonate; 2-Dehydro-3-deoxy-D-glucarate; 1-Phospho-alpha-D-galacturonate; (4R,5S)-4,5,6-Trihydroxy-2,3-dioxohexanoate; D-Glucuronate 1-phosphate; L-Xylonate; L-Lyxonate; Dehydroascorbate; Dehydro-D-arabinono-1,4-lactone; 3-Dehydro-L-gulonate 6-phosphate; L-Gulose; L-Gulose 1-phosphate; GDP-L-gulose; beta-L-Galactose 1-phosphate; L-Galactonate; L-Ascorbate 6-phosphate; D-Galactaro-1,5-lactone; D-Galactaro-1,4-lactone; L-Galactono-1,5-lactone

Name of this pathway: Ascorbate and aldarate metabolism - Homo sapiens (human)
KEGG pathway hsa00053
Class: Metabolism > Carbohydrate metabolism

Related pathways
- Citrate cycle (TCA cycle); Pentose and glucuronate interconversions; Fructose and mannose metabolism; Amino sugar and nucleotide sugar metabolism; Glyoxylate and dicarboxylate metabolism

References
- Linster CL and Van Schaftingen E. Vitamin C. Biosynthesis, recycling and degradation in mammals. FEBS J 274:1-22 (2007) doi:10.1111/j.1742-4658.2006.05607.x
- Valpuesta V and Botella MA. Biosynthesis of L-ascorbic acid in plants: new pathways for an old antioxidant. Trends Plant Sci 9:573-7 (2004) doi:10.1016/j.tplants.2004.10.002
- Davey MW et al. Ascorbate biosynthesis in Arabidopsis cell suspension culture. Plant Physiol 121:535-43 (1999) doi:10.1104/pp.121.2.535
- Conklin PL et al. Arabidopsis thaliana VTC4 encodes L-galactose-1-P phosphatase, a plant ascorbic acid biosynthetic enzyme. J Biol Chem 281:15662-70 (2006) doi:10.1074/jbc.M601409200
- Linster CL et al. Arabidopsis VTC2 Encodes a GDP-L-Galactose Phosphorylase, the Last Unknown Enzyme in the Smirnoff-Wheeler Pathway to Ascorbic Acid in Plants. J Biol Chem 282:18879-85 (2007) doi:10.1074/jbc.M702094200
- Campos E et al. Regulation of expression of the divergent ulaG and ulaABCDEF operons involved in LaAscorbate dissimilation in Escherichia coli. J Bacteriol 186:1720-8 (2004) doi:10.1128/JB.186.6.1720-1728.2004
- Zhang Z et al. The ascorbate transporter of Escherichia coli. J Bacteriol 185:2243-50 (2003) doi:10.1128/JB.185.7.2243-2250.2003
